Maple syrup urine disease
Organism: Homo sapiens
Source: UniProt keyword, keyword

Members (3):
1. BCKDHA, BCKDHB, DBT